Ackermannviridae exonuclease
KEGG ortholog K27219

[Functional classification]
- KEGG Orthology (KO) > Not Included in Pathway or Brite > Unclassified: genetic information processing > Viral proteins
